Target: GET3
Organism: Homo sapiens
Identifier: O43681
Protein name: ATPase GET3

Regulation collected from pathway and interaction resources:
1. AR (Androgen receptor) regulates transcription of GET3 [HTRIdb; PMID 20610535]
2. E2F4 (Transcription factor E2F4) regulates transcription of GET3 [HTRIdb; PMID 17531812]
3. Binding partners, no direction known: ASPH [HuRI, InnateDB; PMID 25416956]; CAMLG [HINT, HuRI, IntAct; PMID 32910895, 33961781, 32296183]; GET3 [HINT, HPRD; PMID 32910895, 37963916, 9712828]; GET4 [HINT, HuRI, IntAct; PMID 33961781, 21516116, 32296183]; GPX7 [HuRI, InnateDB, IntAct; PMID 25416956, 32296183]; SEC61B [BioGRID, HINT; PMID 22505607, 20676083]; VAPB [ELM, LMPID; PMID 24885147]

Intercellular roles and location: intracellular